sec61a1l (ZFIN:ZDB-GENE-021016-2)
GO-CAM causal activity model. Organism: Danio rerio.

Annotated activities:
- sec61a1b acts causally upstream of or within pronephros development [PMID 27392076]